Exploring the JAK/STAT Signaling Pathway in Hepatocellular Carcinoma: Unraveling Signaling Complexity and Therapeutic Implications
Exploring the JAK/STAT Signaling Pathway in Hepatocellular Carcinoma: Unraveling Signaling Complexity and Therapeutic Implications. Hyunjung Park, et al. Int J Mol Sci. 2023 Sep;24(18):13764. PMC10531214, F3

Frequencies of mutations in genes encoding JAK and STAT proteins in HCC. The highest mutation frequencies are observed in IL6ST (encoding the gp130 receptor) and JAK1 among genes encoding major components of the JAK/STAT pathway.

Candidate Homo sapiens genes, from OCR of the figure and alias matching: JAK1, STAT1, STAT5A, JAK2, STAT2, IL6ST, STAT5B, JAK3, STAT3, STAT6, TYK2, STAT4
